RHEA:59472: 2',3'-cGAMP + H2O = Gp(2'-5')Ap(3') + H(+)

Left side:
- 2',3'-cGAMP [2'-3'-cGAMP(2−)]: CHEBI:143093; formula C20H22N10O13P2, charge -2; SMILES Nc1nc2c(ncn2[C@@H]2O[C@@H]3COP(=O)([O-])O[C@H]4[C@@H](O)[C@H](n5cnc6c(N)ncnc65)O[C@@H]4COP(=O)([O-])O[C@@H]2[C@@H]3O)c(=O)[nH]1
- H2O [water]: CHEBI:15377; formula H2O, charge 0; SMILES O
Right side:
- Gp(2'-5')Ap(3') [Gp[2'-5']Ap[3'](3−)]: CHEBI:143098; formula C20H23N10O14P2, charge -3; SMILES Nc1nc2c(ncn2[C@@H]2O[C@H](CO)[C@@H](O)[C@H]2OP(=O)([O-])OC[C@H]2O[C@@H](n3cnc4c(N)ncnc43)[C@H](O)[C@@H]2OP(=O)([O-])[O-])c(=O)[nH]1
- H(+) [hydron]: CHEBI:15378; formula H, charge 1; SMILES [H+]
Reaction SMILES (left to right): NC1=NC2=C(/N=C\N2[C@@H]2O[C@@H]3COP(=O)([O-])O[C@H]4[C@@H](O)[C@H](N5/C=N\C6=C5N=CN=C6N)O[C@@H]4COP(=O)([O-])O[C@@H]2[C@@H]3O)C(=O)N1.[H]O[H]>>NC1=NC2=C(/N=C\N2[C@@H]2O[C@H](CO)[C@@H](O)[C@H]2OP(=O)([O-])OC[C@H]2O[C@@H](N3/C=N\C4=C3N=CN=C4N)[C@H](O)[C@@H]2OP(=O)([O-])[O-])C(=O)N1.[H+]
Status: approved, chemically balanced.

Enzymes curated in Swiss-Prot (10 proteins, 10 organisms):
- Autographa californica nuclear polyhedrosis virus (AcMNPV): P26, Poxin (P08358; physiological direction left-to-right; experimental; PMID:30728498)
- Bombyx mori (Silk moth): Poxin (H9JU86; physiological direction left-to-right; experimental; PMID:30728498)
- Bombyx mori nuclear polyhedrosis virus (BmNPV): p26, Poxin (O92490; physiological direction left-to-right; experimental; PMID:30728498)
- Cowpox virus (strain Brighton Red) (CPV): OPG188, Poxin-Schlafen (Q8QMP8; physiological direction left-to-right; experimental; PMID:30728498)
- Monkeypox virus (strain Zaire-96-I-16) (MPXV): OPG188, Poxin-Schlafen (Q8V4S4; physiological direction left-to-right; experimental; PMID:30728498)
- Vaccinia virus (strain Western Reserve) (VACV) (Vaccinia virus (strain WR)): OPG188, Poxin (Q01225; physiological direction left-to-right; experimental; PMID:30728498)
- Monkeypox virus (MPXV): OPG188, Poxin-Schlafen (A0A7H0DNF0; physiological direction left-to-right; by sequence model)
- Orgyia pseudotsugata multicapsid polyhedrosis virus (OpMNPV): P26, Poxin (P11037; physiological direction left-to-right; by sequence model)
- Vaccinia virus (strain Ankara) (VACV): OPG188, Poxin (Q6J362; physiological direction left-to-right; by sequence model)
- Vaccinia virus (strain Copenhagen) (VACV): OPG188, Poxin (P20999; physiological direction left-to-right; by sequence model)

Literature: PMID:30728498
